ACAD9: innate immunity interactions
Curated in InnateDB. Organism: Homo sapiens.

- ADRB2 interacts with ACAD9 (physical association). affinity chromatography technology, epithelial cell, embryonic kidney cell line, PMID 23798571
- EGR1 interacts with ACAD9 (physical association; ACAD9 dna). chromatin immunoprecipitation assay, monocyte, peripheral blood, PMID 19374776